MNXR108601: acetyl-CoA:N-hydroxyarylamine O-acetyltransferase

Reaction: acetyl-CoA + N-phenylhydroxylamine = N-(Acetyloxy)benzenamine + CoA
Mass and charge balanced.
Compounds:
- acetyl-CoA (MNXM1104266; chebi:57288), C23H34N7O17P3S, charge -4, SMILES CC(=O)SCCNC(=O)CCNC(=O)[C@H](O)C(C)(C)COP(=O)([O-])OP(=O)([O-])OC[C@H]1O[C@@H](N2C=NC3=C2N=CN=C3N)[C@H](O)[C@@H]1OP(=O)([O-])[O-]
- N-phenylhydroxylamine (MNXM3319; chebi:28902), C6H7NO, charge 0, SMILES ONC1=CC=CC=C1
- N-(Acetyloxy)benzenamine (MNXM148364; keggC:C02709), C8H9NO2, charge 0, SMILES CC(=O)ONC1=CC=CC=C1
- CoA (MNXM727276; chebi:57287), C21H32N7O16P3S, charge -4, SMILES CC(C)(COP(=O)([O-])OP(=O)([O-])OC[C@H]1O[C@@H](N2C=NC3=C2N=CN=C3N)[C@H](O)[C@@H]1OP(=O)([O-])[O-])[C@@H](O)C(=O)NCCC(=O)NCCS
EC numbers: 2.3.1.118 (N-hydroxyarylamine O-acetyltransferase)

The same reaction in each source database:
- KEGG R04024 (acetyl-CoA:N-hydroxyarylamine O-acetyltransferase): Acetyl-CoA + Hydroxylaminobenzene <=> CoA + N-(Acetyloxy)benzenamine
- ModelSEED rxn11588 (Acetyl-CoA:N-hydroxyarylamine O-acetyltransferase; R04024): Acetyl-CoA + N-Hydroxyarylamine = CoA + N-(Acetyloxy)benzenamine
